MNXR169498: lysine/arginine leucyltransferase

Reaction: N-terminal L-leucyl-L-arginyl-[protein] (MNXM1090500) + tRNA(Leu) (MNXM1091234) = N-terminal L-arginyl-[protein] (MNXM1090501) + L-Leucyl-tRNA(Leu) (MNXM739505)
Not balanced or not checked.
Compounds:
- N-terminal L-leucyl-L-arginyl-[protein] (MNXM1090500; rheaG:12672)
- tRNA(Leu) (MNXM1091234; rheaG:9613)
- N-terminal L-arginyl-[protein] (MNXM1090501; rheaG:12673)
- L-Leucyl-tRNA(Leu) (MNXM739505; biggM:leutrna), C16H24N6O4*, charge 1, SMILES [*]CC1OC(N2C=NC3=C2N=CN=C3N)C(OC(=O)C([NH3+])CC(C)C)C1O
EC numbers: 2.3.2.6 (lysine/arginine leucyltransferase)

The same reaction in each source database:
- Rhea 50416: N-terminal L-arginyl-[protein] + L-leucyl-tRNA(Leu) = N-terminal L-leucyl-L-arginyl-[protein] + tRNA(Leu) + H(+)
